superpathway of UDP-N-acetylglucosamine-derived O-antigen building blocks biosynthesis

Source: MetaCyc pathway diagram

Processes:
1. D-glucopyranose 6-phosphate <=> F6P
   catalysed by: cytosolic glucose-6-phosphate isomerase [cytoplasm]; Pgi; FruI; Pgi (inhibited by D-gluconate 6-phosphate); SA-36; PgiA (inhibited by α-D-mannopyranose 6-phosphate, β-D-fructofuranose 1-phosphate, β-D-fructose 1,6-bisphosphate); glucose-6-phosphate isomerase; plastidic phosphoglucose isomerase [plastid]; PHI [amyloplast] (inhibited by Cd2+ [amyloplast], Ni2+ [amyloplast], D-gluconate 6-phosphate [amyloplast], D-ribulose 5-phosphate [amyloplast], D-ribose 5-phosphate [amyloplast], Zn2+ [amyloplast], Sr2+ [amyloplast], Hg2+ [amyloplast]); Pgi (inhibited by D-gluconate 6-phosphate, phosphoenolpyruvate)
2. gln + F6P => D-glucosamine 6-phosphate + glu
   catalysed by: glucosamine-fructose-6-phosphate aminotransferase (inhibited by UDP-N-acetyl-α-D-glucosamine); glucosamine-6-phosphate synthase (inhibited by UDP-N-acetyl-α-D-glucosamine); glutamine:fructose-6-phosphate amidotransferase I (inhibited by N-acetyl-D-glucosamine 6-phosphate, dTMP, UDP-N-acetyl-α-D-glucosamine, AMP, D-glucosamine 6-phosphate, UDP-N-acetyl-D-galactosamine, CMP, UMP, GMP); D-glucosamine-6-phosphate synthase (PtmA, PtmF); glutamine:fructose-6-phosphate amidotransferase (inhibited by 6-diazo-5-oxonorleucine, 4,4'-dithiodipyridine, 5,5'-dithio-bis-2-nitrobenzoate, UDP-N-acetyl-α-D-glucosamine); glucosamine:fructose-6-phosphate aminotransferase; GlmS (inhibited by glu, iodoacetamide, N-iodoacetylglucosamine 6-phosphate, N3-(4-methoxyfumaroyl)-L-2,3-diaminopropanoate, glutarate semialdehyde, 2-deoxy-2-amino glucitol-6-phosphate, L-glutamate-5-semialdehyde, PLP, 6-diazo-5-oxonorleucine, diethylpyrocarbonate, N-3-fumaroyl-L-2,3-diaminopropanoate)
3. D-glucosamine 6-phosphate <=> D-glucosamine 1-phosphate
   catalysed by: GlmM; PgmL
4. D-glucosamine 1-phosphate + acetyl-CoA => coenzyme A + H+ + N-acetyl-α-D-glucosamine 1-phosphate
   catalysed by: GlmU (needs or is activated by Mg2+) (inhibited by iodoacetamide, 2-nitro-5-thiocyanobenzoate, N-acetyl-α-D-glucosamine 1-phosphate, N-acetyl-α-D-muramate 1-phosphate, N-ethylmaleimide, dihydro-UDP-N-acetylmuramate, 5,5'-dithio-bis-2-nitrobenzoate, UDP-N-acetyl-α-D-muramate, p-hydroxymercuribenzoate, N-acetyl-D-muramate)
5. UTP + N-acetyl-α-D-glucosamine 1-phosphate + H+ => diphosphate + UDP-N-acetyl-α-D-glucosamine
   catalysed by: GlmU; UDP-N-acetylglucosamine pyrophosphorylase; UDP-N-acetylglucosamine pyrophosphorylase (needs or is activated by Co2+, Mg2+, Cu2+, Ni2+, Zn2+, Mn2+, Fe2+); AT2G35020.1
6. H2O + UDP-N-acetyl-α-D-glucosamine + 2 NAD+ => UDP-N-acetyl-α-D-glucosaminouronate + 3 H+ + 2 NADH
   catalysed by: WbpA (needs or is activated by K+, ammonium); WbpO
7. NAD+ + UDP-N-acetyl-α-D-glucosaminouronate => NADH + H+ + UDP-2-acetamido-2-deoxy-α-D-ribo-hex-3-uluronate
   catalysed by: WbpB
8. glu + UDP-2-acetamido-2-deoxy-α-D-ribo-hex-3-uluronate => 2-oxoglutarate + UDP-2-acetamido-3-amino-2,3-dideoxy-α-D-glucuronate
   catalysed by: WbpE
9. acetyl-CoA + UDP-2-acetamido-3-amino-2,3-dideoxy-α-D-glucuronate => H+ + UDP-2,3-diacetamido-2,3-dideoxy-α-D-glucuronate + coenzyme A
   catalysed by: WbpD
10. UDP-2,3-diacetamido-2,3-dideoxy-α-D-glucuronate => UDP-2,3-diacetamido-2,3-dideoxy-α-D-mannuronate
   catalysed by: WbpI
11. UDP-2,3-diacetamido-2,3-dideoxy-α-D-mannuronate + ammonium => UDP-2-acetamido-3-acetamidino-2,3-dideoxy-α-D-mannuronate + H2O
   catalysed by: WbpG
12. UDP-N-acetyl-α-D-glucosamine => UDP-2-acetamido-2,6-dideoxy-β-L-arabino-hex-4-ulose + H2O
   catalysed by: WbvB; PseB (needs or is activated by NADP+) (inhibited by UDP-α-D-galactose); WbjB; PseB
13. UDP-2-acetamido-2,6-dideoxy-β-L-arabino-hex-4-ulose => UDP-2-acetamido-2,6-dideoxy-β-L-lyxo-4-hexulose
   catalysed by: WbjC; WbvR
14. UDP-2-acetamido-2,6-dideoxy-β-L-lyxo-4-hexulose + H+ + NAD(P)H => NAD(P)+ + UDP-N-acetyl-β-L-pneumosamine
   catalysed by: WbjC
15. UDP-N-acetyl-β-L-pneumosamine => UDP-N-acetyl-β-L-fucosamine
   catalysed by: WbjD
16. ammonium + UDP-N-acetyl-β-L-fucosamine => H2O + UDP-2,6-dideoxy-2-acetamidino-β-L-galactose
   catalysed by: LfnA [membrane]
17. NAD(P)H + H+ + UDP-2-acetamido-2,6-dideoxy-β-L-lyxo-4-hexulose => UDP-N-acetyl-β-L-rhamnosamine + NAD(P)+
   catalysed by: WbvR
18. UDP-N-acetyl-β-L-rhamnosamine => UDP-N-acetyl-β-L-quinovosamine
   catalysed by: WbvD
19. UDP-N-acetyl-α-D-glucosamine => UDP-2-acetamido-2,6-dideoxy-α-D-xylo-hex-4-ulose + H2O
   catalysed by: WbpM [plasma membrane]; UDP-N-acetylglucosamine 4,6-dehydratase; PglF; PglD
20. UDP-2-acetamido-2,6-dideoxy-α-D-xylo-hex-4-ulose + H+ + NAD(P)H => NAD(P)+ + UDP-N-acetyl-α-D-quinovosamine
   catalysed by: WbpV; WreQ
21. UDP-N-acetyl-α-D-glucosaminouronate => UDP-N-acetyl-α-D-galactosaminouronate
   catalysed by: WbpP
22. UDP-N-acetyl-α-D-glucosamine <=> UDP-N-acetyl-α-D-mannosamine
   catalysed by: MnaA; WecB (needs or is activated by UDP-N-acetyl-α-D-glucosamine); MnaA (inhibited by a tunicamycin)
23. 2 NAD+ + H2O + UDP-N-acetyl-α-D-mannosamine => 3 H+ + UDP-N-acetyl-α-D-mannosaminuronate + 2 NADH
   catalysed by: WecC (needs or is activated by ammonium, K+)
24. NAD(P)H + H+ + UDP-2-acetamido-2,6-dideoxy-α-D-xylo-hex-4-ulose => NAD(P)+ + UDP-N-acetyl-α-D-fucosamine
   catalysed by: WbpK

Identifier: PWY-7332
